YNCG0023C (SGD:S000006533)
GO-CAM causal activity model. Organism: Saccharomyces cerevisiae S288C.

Annotated activities:
- YNCG0023C acts in translational elongation [curator inference: PMID 9023104]
- YNCG0023C has triplet codon-amino acid adaptor activity [match to sequence model: PMID 9023104]
Other statements:
- YNCG0023C (located in cytosol) [curator inference: PMID 9023104]